Pathway figure: CaSR-mediated control of ion transport across the thick ascending limb
Paper: Engendering biased signalling from the calcium-sensing receptor for the pharmacotherapy of diverse disorders. K Leach, et al. Br J Pharmacol. 2014 Mar;171(5):1142-1155. PMC3952794, F2

Caption: CaSR-mediated control of ion transport across the thick ascending limb. On the basolateral membrane of cells in the cortical thick ascending limb (cTAL), Ca2+o-induced suppression of transepithelial Ca2+ transport is dependent on PLA2-mediated inhibition of renal outer medullary potassium (ROMK) channels (Wang et al., ; Huang et al., ; Cha et al., ), which contributes to enhanced urinary excretion of Na+, Ca2+ and Mg2+. In addition, Ca2+o suppresses transcellular Na+ and Cl− re-absorption secondary to Gi/o-mediated inhibition of PTH- and vasopressin-stimulated cAMP production (de Jesus Ferreira et al., ; for review, see Gamba and Friedman, ). Blockade of K+ recycling across the luminal membrane and impaired NaCl reabsorption induce an attendant reduction in the lumen positive transepithelial potential that drives Ca2+o re-absorption. In consequence, paracellular transport of Ca2+ (and Mg2+) is impaired resulting in enhanced urinary excretion. In addition to this acute mechanism for Ca2+o-dependent inhibition of Ca2+ re-absorption, the CaSR has recently been reported to up-regulate the expression of claudin-14, a key inhibitor of a claudin-16/19-dependent divalent cation selective paracellular pathway in the thick ascending limb (Gong et al., ).
